Ceramide and Related Molecules in Viral Infections
Ceramide and Related Molecules in Viral Infections. Nadine Beckmann, et al. Int J Mol Sci. 2021 Jun;22(11):5676. PMC8197834, F2

Sphingolipid metabolism. Ceramide is the central hub of sphingolipid metabolism. De novo synthesis (blue) starts with palmitoyl CoA, and the salvage pathway starts with conversion to sphingosine and ends with a fatty aldehyde and ethanolamine-phosphate (green). The synthesis of glycosphingolipids starts with the formation of glucosylceramide (purple). Other key pathways are phosphorylation to ceramide-1-phosphate (blue-gray), conversion to sphingomyelin (orange) and glycosylation to α-galactosylceramide and sulfatide (yellow). Inhibitors of ceramide-metabolizing enzymes are shown in red. Cer: ceramide; GlcCer: glucosylceramide; S1P: sphingosine 1-phosphate; SM: sphingomyelin.
